Organism: Carboxydothermus hydrogenoformans (strain ATCC BAA-161 / DSM 6008 / Z-2901)

Sub-pathway: glycine from L-serine
Step 1 of 1: Serine hydroxymethyltransferase, gene glyA (CHY_2557), UniProt Q3A934, EC 2.1.2.1
  (6R)-5,10-methylene-5,6,7,8-tetrahydrofolate + glycine + H2O = (6S)-5,6,7,8-tetrahydrofolate + L-serine [RHEA:15481]
  Cofactors: pyridoxal 5'-phosphate
  Location: Cytoplasm
  Evidence for the pathway: by sequence model

Pathway: glycine biosynthesis (amino-acid biosynthesis) in Carboxydothermus hydrogenoformans (strain ATCC BAA-161 / DSM 6008 / Z-2901).
